# Proline-, glutamic acid- and leucine-rich protein 1 (PELP1) (Proline-, glutamic acid- and leucine-rich protein 1, PELP1, UniProt Q8IZL8)

Organism: Homo sapiens

## Function
Coactivator of estrogen receptor-mediated transcription and a corepressor of other nuclear hormone receptors and sequence-specific transcription factors. Plays a role in estrogen receptor (ER) genomic activity when present in the nuclear compartment by activating the ER target genes in a hormonal stimulation dependent manner. Can facilitate ER non-genomic signaling via SRC and PI3K interaction in the cytosol. Plays a role in E2-mediated cell cycle progression by interacting with RB1. May have important functional implications in ER/growth factor cross-talk. Interacts with several growth factor signaling components including EGFR and HRS. Involved in nuclear receptor signaling via its interaction with AR and NR3C1. May promote tumorigenesis via its interaction with and modulation of several oncogenes including SRC, PI3K, STAT3 and EGFR. Plays a role in cancer cell metastasis via its ability to modulate E2-mediated cytoskeleton changes and cell migration via its interaction with SRC and PI3K. Functions as the key stabilizing component of the Five Friends of Methylated CHTOP (5FMC) complex; the 5FMC complex is recruited to ZNF148 by methylated CHTOP, leading to desumoylation of ZNF148 and subsequent transactivation of ZNF148 target genes.

## Reactions it takes part in
[Estrogen receptor:Estrogen] => [Estrogen receptor:Estrogen:Proline-, glutamic acid- and leucine-rich protein 1 (PELP1)]
[Estrogen receptor:Estrogen] + Proline-, glutamic acid- and leucine-rich protein 1 (PELP1) => [Estrogen receptor:Estrogen:Proline-, glutamic acid- and leucine-rich protein 1 (PELP1)]
[Estrogen receptor:Estrogen:Proline-, glutamic acid- and leucine-rich protein 1 (PELP1)] => Proto-oncogene tyrosine-protein kinase Src
Proto-oncogene tyrosine-protein kinase Src => [Estrogen receptor:Estrogen:Proline-, glutamic acid- and leucine-rich protein 1 (PELP1):Proto-oncogene tyrosine-protein kinase Src]
[Estrogen receptor:Estrogen:Proline-, glutamic acid- and leucine-rich protein 1 (PELP1):Proto-oncogene tyrosine-protein kinase Src] => ERK1, ERK2
Proline-, glutamic acid- and leucine-rich protein 1 (PELP1) => EP300-PELP1 complex + CREBBP-PELP1 complex